The Putative Lipid IV Exporter (YhjD) Family (TC 9.B.126)

Transporter Classification Database family. Class 9: Incompletely Characterized Transport Systems; subclass 9.B: Putative transport proteins.

The YhjD family is also called the virulence facter BrkB family (Mamat et al. 2008). It is distantly related to the YihY family, and hence YihY is included in this family (TC# 9.B.126.2.1). The earlier postulate that homologues are a ribonuclease RN proved to be incorrect.